ethinyl estradiol, levonorgestrel drug combination
Homo sapiens, Comparative Toxicogenomics Database, MeSH C072593

Ethinyl estradiol, levonorgestrel drug combination results in decreased expression of protein:
- PROS1, SERPINC1 (PMID 18238963)

Ethinyl estradiol, levonorgestrel drug combination results in increased expression of protein:
- CRP (PMID 18238963)

Ethinyl estradiol, levonorgestrel drug combination affects the activity of protein:
- PROC (PMID 10636369)
